Neutrophil Extracellular Traps in Cancer
The Role of Neutrophil Extracellular Traps in Cancer. Bo-Zong Shao, et al. Front Oncol. 2021;11:714357. PMC8406742, F2

Schematic illustration of mechanism of NETs in cancer. Under cancer-related stimulation, the level and function of PAD4 are enhanced, leading to the citrullination of histones and subsequent decondensation of chromatins. NET microvesicles with DNA-structural fibers decorated by histones, MMP, NE, MPO, cathepsin G, and other granule proteins are extruded from neutrophils. NET formation modulates the biological characteristics of cancer cells in proliferation, differentiation, migration, and metastasis through the involvement and crosstalk with some specific pathways and mechanisms including HMGB1/RAGE/IL-8 axis, IL-1β/EGFR/ERK signaling pathway, JAK/STAT signaling pathway, integrin α3β1 signaling pathway, CEACAM1 signaling pathway, KRAS mutation, extracellular RNA induction and crosstalk with inflammasomes and autophagy, and cancer-associated fibroblast and platelet activation. NETs, neutrophil extracellular traps; PAD4, peptidyl arginine deiminase 4; MMP, matrix metalloproteinase; NE, neutrophil elastase; MPO, myeloperoxidase; HMGB1, high-mobility group box 1; RAGE, advanced glycation end products; EGFR, epidermal growth factor receptor; ERK, extracellular regulated protein kinase; JAK, Janus kinase; STAT, activator of transcription; CEACAM1, carcinoembryonic Ag cell adhesion molecule 1.

Automatic matches of the figure's words to Homo sapiens gene names (unchecked): MPO, HMGB1, IL1B, EGFR, CEACAM1, KRAS
